Pathway: glycolysis
Organism: Lactobacillus helveticus (strain DPC 4571)

Class: Carbohydrate degradation

Sub-pathway: D-glyceraldehyde 3-phosphate and glycerone phosphate from D-glucose
Step 2 of 4: Glucose-6-phosphate isomerase, gene pgi (lhv_0795), UniProt A8YUI5, EC 5.3.1.9
  alpha-D-glucose 6-phosphate = beta-D-fructose 6-phosphate [RHEA:11816]
  Location: Cytoplasm
  Function: Catalyzes the reversible isomerization of glucose-6-phosphate to fructose-6-phosphate.
  Evidence for the pathway: by sequence model
Step 3 of 4: ATP-dependent 6-phosphofructokinase, gene pfkA (lhv_1049), UniProt A8YV22, EC 2.7.1.11
  beta-D-fructose 6-phosphate + ATP = beta-D-fructose 1,6-bisphosphate + ADP + H(+) [RHEA:16109]
  Cofactors: Mg(2+)
  Regulation: Allosterically activated by ADP and other diphosphonucleosides, and allosterically inhibited by phosphoenolpyruvate.
  Location: Cytoplasm
  Evidence for the pathway: by sequence model

Sub-pathway: D-glyceraldehyde 3-phosphate from glycerone phosphate
Step 1 of 1: Triosephosphate isomerase, gene tpiA (lhv_0745), UniProt A8YUE4, EC 5.3.1.1
  D-glyceraldehyde 3-phosphate = dihydroxyacetone phosphate [RHEA:18585]
  Location: Cytoplasm
  Evidence for the pathway: by sequence model

Sub-pathway: pyruvate from D-glyceraldehyde 3-phosphate
Step 2 of 5: Phosphoglycerate kinase, gene pgk (lhv_0744), UniProt A8YUE3, EC 2.7.2.3
  (2R)-3-phosphoglycerate + ATP = (2R)-3-phospho-glyceroyl phosphate + ADP [RHEA:14801]
  Location: Cytoplasm
  Evidence for the pathway: by sequence model
Step 4 of 5: Enolase, gene eno (lhv_0945), UniProt A8YUV4, EC 4.2.1.11
  (2R)-2-phosphoglycerate = phosphoenolpyruvate + H2O [RHEA:10164]
  Cofactors: Mg(2+)
  Location: Cytoplasm. Secreted. Cell surface
  Evidence for the pathway: by sequence model
